Ortholog: ribonuclease kappa
KEGG ortholog K19770
Symbol: RNASEK
EC: 3.1.-.-

[Pathways]
* Longevity regulating pathway - worm (map04212)

[Genes in model organisms]
* Homo sapiens (human): RNASEK
* Caenorhabditis elegans (nematode): C46G7.1, F49C12.12
